Organism: Pyrococcus horikoshii (strain ATCC 700860 / DSM 12428 / JCM 9974 / NBRC 100139 / OT-3)

Sub-pathway: 2-(alpha-D-mannosyl)-D-glycerate from GDP-alpha-D-mannose (MPG route)
Step 1 of 2: Mannosyl-3-phosphoglycerate synthase, gene mngA (PH0927), UniProt O58689, EC 2.4.1.217
  (2R)-3-phosphoglycerate + GDP-alpha-D-mannose = 2-O-(alpha-D-mannosyl)-3-phosphoglycerate + GDP + H(+) [RHEA:13537]
  Cofactors: Mg(2+)
  Location: Cytoplasm
  Function: Transfers a mannosyl group from GDP-mannose to phosphoglycerate to form mannosyl-3-phosphoglycerate (MPG). The enzyme is absolutely specific for GDP-mannose and 3-phosphoglycerate, and transfers the mannosyl group with retention of configuration.
Step 2 of 2: Mannosyl-3-phosphoglycerate phosphatase, gene mngB (PH0926), UniProt O58690, EC 3.1.3.70
  2-O-(alpha-D-mannosyl)-3-phosphoglycerate + H2O = (2R)-2-O-(alpha-D-mannosyl)-glycerate + phosphate [RHEA:19309] PMID:11562374
  Cofactors: Mg(2+)
  Location: Cytoplasm
  Function: Hydrolyzes mannosyl-3-phosphoglycerate (MPG) to form the osmolyte mannosylglycerate (MG). The enzyme is absolutely specific for MPG.
  Evidence for the pathway: by sequence model

Pathway: 2-(alpha-D-mannosyl)-D-glycerate biosynthesis (carbohydrate biosynthesis) in Pyrococcus horikoshii (strain ATCC 700860 / DSM 12428 / JCM 9974 / NBRC 100139 / OT-3).
